# Bunazosin hydrochloride (JP18)
KEGG drug D01887
Also called: Detantol (TN)

Properties:
  Formula: C19H27N5O3. HCl
  Exact mass: 409.1881
  Mol weight: 409.91

Efficacy:
  Antiglaucoma, Antihypertensive, alpha1-Adrenergic receptor antagonist

Targets:
  ADRA1

Pathways of the targets:
  Calcium signaling pathway (hsa04020)
  Neuroactive ligand-receptor interaction (hsa04080)
  Vascular smooth muscle contraction (hsa04270)
  Salivary secretion (hsa04970)

Interactions:
  Drug interaction

Class:
  Cardiovascular agent
  DG01466  Adrenergic receptor antagonist
  DG01465  alpha-Adrenergic receptor antagonist
  DG01457  alpha1-Adrenergic receptor antagonist
  DG03231  Antihypertensive
  Ophthalmic agent
  DG03201  Intraocular pressure lowering agent

Classification:
  Therapeutic category of drugs in Japan > 1  Agents affecting nervous system and sensory organs > 13  Agents affecting sensory organs > 131  Ophthalmic agents > 1319  Others
  Therapeutic category of drugs in Japan > 2  Agents affecting individual organs > 21  Cardiovascular agents > 214  Antihypertensives > 2149  Others
  Drug groups > Cardiovascular agent > DG01466  Adrenergic receptor antagonist > DG01465  alpha-Adrenergic receptor antagonist > DG01457  alpha1-Adrenergic receptor antagonist > DG01316  Bunazosin
  Drug groups > Cardiovascular agent > DG03231  Antihypertensive > DG01316  Bunazosin
  Drug groups > Ophthalmic agent > DG03201  Intraocular pressure lowering agent > DG01316  Bunazosin
  Drug classes > Cardiovascular agent > DG03231  Antihypertensive
  Drug classes > Ophthalmic agent > DG03201  Intraocular pressure lowering agent
  Target-based classification of drugs > G Protein-coupled receptors > Rhodopsin family > Adrenaline > ADRA1
  Drugs listed in the Japanese Pharmacopoeia > Chemicals

Comment:
  Prazosin derivative
  Therapeutic category: 1319 2149
  Chemical structure group: DG01316
  Product (DG01316): D01887<JP>

Cross-references:
  CAS: 52712-76-2
  PubChem: 7848949
  LigandBox: D01887
  NIKKAJI: J245.465C
